iAM_Pf480: Thiamine metabolism
Organism: Plasmodium falciparum 3D7
2 reactions and 2 genes.
The model file names no subsystems; reactions are grouped by the subsystem or pathway that their identifiers have in BiGG, VMH, KEGG or MetaCyc, so a group may be only a fragment of its pathway.

1. Thiamin phosphatase, EC 3.1.3.2
   H2O + Thiamin monophosphate → Phosphate + Thiamin  (cytosol)
   Genes: PNPase [PF3D7_0715000]
   MetaNetX MNXR138861

2. Thiamine diphosphokinase, EC 2.7.6.2
   ATP + Thiamin → AMP + H+ + Thiamine diphosphate  (cytosol)
   Genes: TPK [PF3D7_0924300]
   MetaNetX MNXR138867

Genes: PNPase, TPK